Tcaf1 (MGI:MGI:1914665)
GO-CAM causal activity model. Organism: Mus musculus.

Annotated activities:
- Tcaf1 has transmembrane transporter binding [PMID 25559186]
Other statements:
- Tcaf1 (located in plasma membrane) [PMID 25559186]